MNXR169894: reaction in the MetaNetX namespace

Reaction: 2-hydroxybutanoate (MNXM1363880) + NADP(+) (MNXM5) = 2-oxobutanoate (MNXM159) + H(+) (MNXM1) + NADPH (MNXM738702)
Mass and charge balanced.
Compounds:
- 2-hydroxybutanoate (MNXM1363880; chebi:64552), C4H7O3, charge -1, SMILES CCC(O)C(=O)[O-]
- NADP(+) (MNXM5; chebi:58349), C21H25N7O17P3, charge -3, SMILES NC(=O)C1=CC=C[N+]([C@@H]2O[C@H](COP(=O)([O-])OP(=O)([O-])OC[C@H]3O[C@@H](N4C=NC5=C4N=CN=C5N)[C@H](OP(=O)([O-])[O-])[C@@H]3O)[C@@H](O)[C@H]2O)=C1
- 2-oxobutanoate (MNXM159; chebi:16763), C4H5O3, charge -1, SMILES CCC(=O)C(=O)[O-]
- H(+) (MNXM1; mnx:PROTON), H, charge 1, SMILES [H+]
- NADPH (MNXM738702; chebi:57783), C21H26N7O17P3, charge -4, SMILES NC(=O)C1=CN([C@@H]2O[C@H](COP(=O)([O-])OP(=O)([O-])OC[C@H]3O[C@@H](N4C=NC5=C4N=CN=C5N)[C@H](OP(=O)([O-])[O-])[C@@H]3O)[C@@H](O)[C@H]2O)C=CC1

The same reaction in each source database:
- Rhea 52608: 2-hydroxybutanoate + NADP(+) = 2-oxobutanoate + NADPH + H(+)
